sulfamethoxazole hydroxylamine
organism not stated, Comparative Toxicogenomics Database, MeSH C059873

Interactions in context:
- CYP2C9 protein results in increased chemical synthesis of sulfamethoxazole hydroxylamine (PMID 25170804)
- [CYP2C9 protein results in increased oxidation of Sulfamethoxazole] which results in increased chemical synthesis of sulfamethoxazole hydroxylamine (PMID 25170804)
